MNXR207021: reaction in the MetaNetX namespace

Reaction: PMF [side 1] + Tryptophanyl-Glutamyl-Leucine [side 1] = PMF [side 2] + Tryptophanyl-Glutamyl-Leucine [side 2]
Mass and charge balanced. Transport between compartments.

The same reaction in each source database:
- VMH TRPGLULEUt: h [extracellular] + Tryptophanyl-Glutamyl-Leucine [extracellular] => h [cytosol] + Tryptophanyl-Glutamyl-Leucine [cytosol]
